MNXR158841: HMR 6975

Reaction: Protein N6-Methyl-L-Lysine (MNXM1089011) + S-adenosyl-L-homocysteine (MNXM1102167) + H(+) (MNXM1) = Peptidyl-L-lysine (MNXM12612) + S-adenosyl-L-methionine (MNXM1363767)
Mass and charge balanced.
Compounds:
- Protein N6-Methyl-L-Lysine (MNXM1089011; biggM:M00213), C8H15N3O2*2, charge 0, SMILES [*]NC(=O)[C@H](CCCCNC)NC([*])=O
- S-adenosyl-L-homocysteine (MNXM1102167; chebi:57856), C14H20N6O5S, charge 0, SMILES NC1=NC=NC2=C1N=CN2[C@@H]1O[C@H](CSCC[C@H]([NH3+])C(=O)[O-])[C@@H](O)[C@H]1O
- H(+) (MNXM1; mnx:PROTON), H, charge 1, SMILES [H+]
- Peptidyl-L-lysine (MNXM12612; biggM:peplys), C7H13N3O2*2, charge 0, SMILES [*]NC(=O)[C@H](CCCCN)NC([*])=O
- S-adenosyl-L-methionine (MNXM1363767; chebi:59789), C15H23N6O5S, charge 1, SMILES C[S+](CC[C@H]([NH3+])C(=O)[O-])C[C@H]1O[C@@H](N2C=NC3=C2N=CN=C3N)[C@H](O)[C@@H]1O

The same reaction in each source database:
- BiGG HMR_6975 (HMR 6975): S-Adenosyl-L-homocysteine + Protein N6-Methyl-L-Lysine = S-Adenosyl-L-methionine + Peptidyl-L-lysine
